minimal PKS ketosynthase (KS/KS alpha)
KEGG ortholog K05551
Symbol: actI1, oxyA, tcmK, snoa1, aknB, mtmP
EC: 2.3.1.-, 2.3.1.260, 2.3.1.235

Reactions catalysed
* Acetyl-CoA + 7 Malonyl-CoA + Acyl-carrier protein <=> 3,5,7,9,11,13,15-Heptaoxo-hexadecanoyl-[acp] + 7 CO2 + 7 CoA (R06635)
* Butanoyl-CoA + 7 Malonyl-CoA + Acyl-carrier protein <=> 3,5,7,9,11,13,15-Heptaoxo-octadecanoyl-[acp] + 7 CO2 + 7 CoA (R06637)
* Malonamoyl-CoA + 8 Malonyl-CoA + Acyl-carrier protein <=> 18-Carbamoyl-3,5,7,9,11,13,15,17-octaoxooctadecanoyl-[acp] + 8 CO2 + 9 CoA (R06641)
* 10 Malonyl-CoA + Acyl-carrier protein <=> 3,5,7,9,11,13,15,17,19-Nonaoxo-eicosanoyl-[acp] + 10 CO2 + 10 CoA (R06643)
* Propanoyl-CoA + 9 Malonyl-CoA + Acyl-carrier protein <=> 3,5,7,9,11,13,15,17,19-Nonaoxo-henicosanoyl-[acp] + 9 CO2 + 9 CoA (R06644)
* Butanoyl-CoA + 9 Malonyl-CoA + Acyl-carrier protein <=> 3,5,7,9,11,13,15,17,19-Nonaoxo-docosanoyl-[acp] + 9 CO2 + 9 CoA (R06645)
* 8 Malonyl-CoA + Acyl-carrier protein <=> 3,5,7,9,11,13,15-Heptaoxo-hexadecanoyl-[acp] + 8 CO2 + 8 CoA (R09258)
* 3,5,7,9,11,13,15-Heptaoxo-hexadecanoyl-[acp] <=> 7,9,12-Octaketide intermediate 1 (R09259)
* 10 Malonyl-CoA <=> Tetracenomycin F2 + 10 CoA + 10 CO2 + 2 H2O (R10960)
* Malonamoyl-[acyl-carrier protein] + 8 Malonyl-CoA <=> 18-Carbamoyl-3,5,7,9,11,13,15,17-octaoxooctadecanoyl-[acp] + 8 CO2 + 8 CoA (R11516)

Pathways
* Tetracycline biosynthesis (map00253)
* Biosynthesis of type II polyketide backbone (map01056)
* Metabolic pathways (map01100)
* Biosynthesis of secondary metabolites (map01110)

Modules
* Type II polyketide backbone biosynthesis, acyl-CoA + malonyl-CoA => polyketide (M00778)

Functional classification
* KEGG Orthology (KO) > Brite Hierarchies > Protein families: metabolism > Lipid biosynthesis proteins
* KEGG Orthology (KO) > Brite Hierarchies > Protein families: metabolism > Polyketide biosynthesis proteins
* Enzymes > 2. Transferases > 2.3  Acyltransferases > 2.3.1  Transferring groups other than aminoacyl groups > 2.3.1.235  tetracenomycin F2 synthase
* Enzymes > 2. Transferases > 2.3  Acyltransferases > 2.3.1  Transferring groups other than aminoacyl groups > 2.3.1.260  tetracycline polyketide synthase
* Lipid biosynthesis proteins > Polyketide synthase > Component type
* Polyketide biosynthesis proteins > Polyketide synthase (PKS) > Type II PKS > C7-C14 cyclized polyketide type > Octaketide PKS
* Polyketide biosynthesis proteins > Polyketide synthase (PKS) > Type II PKS > C7-C14 cyclized polyketide type > Nonaketide PKS
* Polyketide biosynthesis proteins > Polyketide synthase (PKS) > Type II PKS > C7-C14 cyclized polyketide type > Decaketide PKS

References
* Fernandez-Moreno MA et al. Nucleotide sequence and deduced functions of a set of cotranscribed genes of Streptomyces coelicolor A3(2) including the polyketide synthase for the antibiotic actinorhodin. J Biol Chem 267:19278-90 (1992) PMID:1527048
* Zhang W et al. Engineered biosynthesis of a novel amidated polyketide, using the malonamyl-specific initiation module from the oxytetracycline polyketide synthase. Appl Environ Microbiol 72:2573-80 (2006) doi:10.1128/AEM.72.4.2573-2580.2006
* Pickens LB and Tang Y. Oxytetracycline biosynthesis. J Biol Chem 285:27509-15 (2010) doi:10.1074/jbc.R110.130419
* Bibb MJ et al. Analysis of the nucleotide sequence of the Streptomyces glaucescens tcmI genes provides key information about the enzymology of polyketide antibiotic biosynthesis. EMBO J 8:2727-36 (1989) PMID:2684656
* Ylihonko K et al. A gene cluster involved in nogalamycin biosynthesis from Streptomyces nogalater: sequence analysis and complementation of early-block mutations in the anthracycline pathway. Mol Gen Genet 251:113-20 (1996) PMID:8668120
* Lombo F et al. Characterization of Streptomyces argillaceus genes encoding a polyketide synthase involved in the biosynthesis of the antitumor mithramycin. Gene 172:87-91 (1996) PMID:8654997
